Mechanisms and roles of short-chain fatty acids (SCFAs) in intestinal barrier maintenance and immune regulation
The gut microbiota and its metabolites: novel therapeutic targets for inflammatory bowel disease. Xingyu Shen, et al. Front Immunol. 2025 Nov 24;16(NA). PMC12682805, F1

Mechanisms and roles of short-chain fatty acids (SCFAs) in intestinal barrier maintenance and immune regulation. The activation of G protein-coupled receptors (GPRs) on the surface of intestinal epithelial cells increases the expression of tight junction proteins (TJPs), such as claudin, occludin, and zonula occludens-1 (ZO-1). Activation of the AMP-activated protein kinase (AMPK) pathway increases ZO-1 expression. Paneth cells are stimulated to secrete α-defensins, and goblet cells produce mucin (MUC). GPR43 activation induces neutrophil chemotaxis, resulting in anti-inflammatory effects. GPR43 signaling regulates dendritic cell (DC) function and induces the expression of amphiregulin. Histone deacetylase (HDAC) activity is inhibited to reduce the production of proinflammatory cytokines (tumor necrosis factor-α [TNF–α] and interleukin-6 [IL-6]) by macrophages and promote Treg differentiation. Finally, the secretion of secretory immunoglobulin A (sIgA) by B cells is increased

Automatic matches of the figure's words to Homo sapiens gene names (unchecked): HDAC4, HDAC6, HDAC1, HDAC3, PRKAA1, PRKAA2, PRKAB1, PRKAB2, PRKAG1, PRKAG2, PRKAG3, TJP1, TNF, HDAC9, HDAC2, HDAC8, HDAC5, HDAC7, HDAC10, SIRT1, SIRT2, SIRT3, SIRT4, SIRT5, SIRT6, SIRT7, HDAC11, IL6
